# Cabozantinib Action Pathway (SMP0126903)

Organism: Homo sapiens
Category: Metabolite Pathway / Drug Action

## Description
Cabozantinib is a tyrosine kinase inhibitor with broad applications in oncology. Originally approved in 2012 under the brand name Cometriq, it was primarily indicated for metastatic medullary thyroid cancer. Subsequently, a capsule formulation known as Cabometyx gained approval for the treatment of advanced renal cell carcinoma in 2016. In 2019, this same formulation received additional approvals for the treatment of hepatocellular carcinoma in patients who had previously been treated with sorafenib. Cabozantinib's mechanism of action involves inhibiting various receptor tyrosine kinases, effectively suppressing processes such as metastasis, angiogenesis, and oncogenesis, making it a versatile therapeutic option in the management of advanced cancers.

## Proteins
Antithrombin-III (SERPINC1, P01008); Coagulation factor X (F10, P00742); Prothrombin (F2, P00734); Fibrinogen alpha chain (FGA, P02671); Fibrinogen beta chain (FGB, P02675); Fibrinogen gamma chain (FGG, P02679)

## Compounds and other labels in the diagram
Calcium; Inhibition

## References
PMID 29126136, PMID 6688357, PMID 2990550, PMID 14702039, PMID 6298709, PMID 6572945, PMID 8476848, PMID 1902434, PMID 3768336, PMID 15489334